Organism: Aliivibrio fischeri (strain MJ11) (Vibrio fischeri)

Sub-pathway: L-serine from 3-phospho-D-glycerate
Step 2 of 3: Phosphoserine aminotransferase, gene serC (VFMJ11_0937), UniProt B5FCJ8, EC 2.6.1.52
  O-phospho-L-serine + 2-oxoglutarate = 3-phosphooxypyruvate + L-glutamate [RHEA:14329]
  4-(phosphooxy)-L-threonine + 2-oxoglutarate = (R)-3-hydroxy-2-oxo-4-phosphooxybutanoate + L-glutamate [RHEA:16573]
  Cofactors: pyridoxal 5'-phosphate
  Location: Cytoplasm
  Function: Catalyzes the reversible conversion of 3-phosphohydroxypyruvate to phosphoserine and of 3-hydroxy-2-oxo-4-phosphonooxybutanoate to phosphohydroxythreonine.
  Evidence for the pathway: by sequence model

Pathway: L-serine biosynthesis (amino-acid biosynthesis) in Aliivibrio fischeri (strain MJ11) (Vibrio fischeri).
